Organisms with evidence: Escherichia coli, Homo sapiens, Arabidopsis thaliana
Source: PlantCyc 17.0

Reactions in order:
1. 2 ATP + L-glutamine + hydrogen carbonate + H2O => L-glutamate + carbamoyl phosphate + 2 ADP + phosphate + 2 H+ (EC 6.3.5.5)
   no enzyme is linked to this step in the database
2. L-aspartate + carbamoyl phosphate => H+ + N-carbamoyl-L-aspartate + phosphate (EC 2.1.3.2)
   enzyme: aspartate carbamoyltransferase [Arabidopsis thaliana], encoded by AT3G20330; evidence: PMID 8041358. Note: The cDNA encoding aspartate carbamoyltransferase in Arabidopsis thaliana has been isolated and partly functionally characterized. Its molecular function of N-carbamoyl-L-aspartate from aspartate and carbamoyl-phosphate has been demonstrated by functionally complementing a auxotrophic yeast mutant deficient in the aspartate carbamoyltransferase activity.
3. H+ + N-carbamoyl-L-aspartate <=> (S)-dihydroorotate + H2O (EC 3.5.2.3)
   enzyme: dihydroorotase [Arabidopsis thaliana], encoded by AT4G22930; evidence: PMID 12369616. Note: Dihydroorotase is an enzyme involved in pyrimidine biosynthesis. The activity of this enzyme from Arabidopsis has been demonstrated through functional complementation of an E.coli pyrC mutant, and through direct measurement of dihydroorotase activity in pyrC mutants expressing this enzyme.
4. an electron-transfer quinone + (S)-dihydroorotate [in] => an electron-transfer quinol + orotate [in] (EC 1.3.5.2)
   no enzyme is linked to this step in the database
5. 5-phospho-α-D-ribose 1-pyrophosphate + orotate <=> orotidine 5'-phosphate + pyrophosphate (EC 2.4.2.10)
   enzyme: UMP synthase (orotate phosphoribosyltransferase) [Arabidopsis thaliana], encoded by AT3G54470; evidence: PMID 8041358. Note: The cDNA encoding the bi-functional UMP synthase expressing orotate phosphoribosyltransferase and orotidine-5'-phosphate decarboxylase activity catalyzing the fifth and sixth step in the de novo pyrimidine ribonucleotide biosynthesis has been isolated and partly functionally characterized in Arabidopsis thaliana. Its molecular function(s) of both forming orotidine-5'-monophosphate (OMP) using PRPP and decarboxylating OMP to UMP in the final step has been demonstrated by functionally complementing auxotrophic yeast mutants deficient in both activities.
6. orotidine 5'-phosphate + H+ => UMP + CO2 (EC 4.1.1.23)
   enzyme: UMP synthase (orotidine-5'-phosphate decarboxylase activity) [Arabidopsis thaliana], encoded by AT3G54470; evidence: PMID 8041358. Note: The cDNA encoding the bi-functional UMP synthase expressing orotate phosphoribosyltransferase and orotidine-5'-phosphate decarboxylase activity catalyzing the fifth and sixth step in the de novo pyrimidine ribonucleotide biosynthesis has been isolated and partly functionally characterized in Arabidopsis thaliana. Its molecular function(s) of both forming orotidine-5'-monophosphate (OMP) using PRPP and decarboxylating OMP to UMP in the final step has been demonstrated by functionally complementing auxotrophic yeast mutants deficient in both activities.
7. ATP + UMP => ADP + UDP (EC 2.7.4.22, 2.7.4.14)
   enzyme: UMP kinase [Arabidopsis thaliana], encoded by AT5G26667; evidence: PMID 9576794, 9784243. Note: The cDNA encoding a UMP/CMP kinase catalyzing the phosphorylation of uridine-5'-monophosphate (UMP) to form uridine-5'-diphosphate (UDP) was isolated from Arabidopsis thaliana. The enzyme expressed a comparable activity towards cytidine-5'-monophosphate (CMP) to form the corresponding diphosphate (CDP) and was therefore named UMP/CMP kinase. The data obtained fit a random Bi-Bi reaction mechanism. The molecular function was confirmed twofold, first by functional complementation of a UMP/CMP kinase deficient yeast mutant and second by characterization of the recombinant protein expressed in and purified from E. coli. Site-directed mutagenesis demonstrated the importance of the characteristic glycine-rich sequence GGPG(S/A)GK for ATP binding and enzyme catalysis.
8. ATP + UDP => ADP + UTP (EC 2.7.4.6)
   enzyme: UDP kinase [Arabidopsis thaliana], encoded by AT4G09320; evidence: PMID 15465053. Note: Nucleoside diphosphate kinase (NDPK) is a ubiquitous housekeeping enzyme that catalyzes the transfer of a γ-phosphoryl group from a nucleoside triphosphate (NTP) to a nucleoside diphosphate (NDP) via a transient phosphorylation of a conserved histidine residue. While all of the eukaryotic NDPKs are homohexamers, some of the prokaryotic enzymes are homotetramers. In plants, NDPKs are involved in responses to heat stress, UV-B light signaling, growth, reactive oxygen species signaling, and phytochrome signaling. Arabidopsis thaliana expresses four NDPKs, which have been named NDPK1, NDPK2, NDPK3 and NDPK4. The main difference among the different isoforms involves their regulation. For example. NDPK2 is activated by phytochromes, while NDPK1 is not. The NDPK1, NDPK2 and NDPK3 proteins were purified and crystalized, and the crystal structures were reported.
   enzyme: nucleoside-diphosphate kinase [Arabidopsis thaliana], encoded by AT5G63310; evidence: PMID 15465053, 15561724, 12506203, 15927941. Note: The cDNA encoding nucleoside diphosphate kinase 2 (AtNDK-2) was identified from Arabidopsis thaliana and recombinant expressed in E. coli. The molecular function of catalyzing the exchange transfer of a γ-phosphoryl group from a nucleoside triphosphate to a nucleoside diphosphate was confirmed with purified recombinant protein and the structure and mode of action demonstrated in the crystallized protein. AtNDK-2 has been shown to be involved in the phytochrome mediated growth and developmental processes by interacting with the C-terminal domain of phytochrome A (PhyA). In addition AtNDK-2 takes part in cellular redox regulation by interacting with activated mitogen-activated protein kinases (MAPKs) conferring tolerance to environmental stresses such as reactive oxygen species (ROS) accumulation. Furthermore, AtNDK-2 has been reported to be involved in auxin-regulated processes, particularly through the mediation of polar auxin transport.
9. ATP + UTP + L-glutamine + H2O => 2 H+ + ADP + phosphate + CTP + L-glutamate (EC 6.3.4.2)
   no enzyme is linked to this step in the database

Genes (6): AT3G20330, AT4G22930, AT3G54470, AT5G26667, AT4G09320, AT5G63310

Pathway name: superpathway of pyrimidine ribonucleotides de novo biosynthesis

Identifier: PWY0-162
Pathway class: Pyrimidine Ribonucleotide De Novo Biosynthesis
Part of: superpathway of pyrimidine deoxyribonucleotides de novo biosynthesis
Sub-pathways: UTP and CTP de novo biosynthesis; UMP biosynthesis I
Linked pathways: L-glutamine -> L-glutamine biosynthesis I; L-aspartate -> L-aspartate biosynthesis; CTP -> UTP and CTP dephosphorylation I -> pyrimidine deoxyribonucleotides de novo biosynthesis I
Expected taxonomic range: Eukaryota; Bacteria
References: PMID 16669783, 15604701

Summary:
General Background Pyrimidine and purine nucleoside triphosphates are the activated precursors of DNA and RNA. The pyrimidine deoxyribonucleoside triphosphates dCTP and dTTP are incorporated into DNA while the ribonucleoside triphosphates CTP and UTP are incorporated into RNA. In addition, their diphosphates form activated derivatives of other molecules, such as UDP-α-D-glucose, CMP-3-deoxy-β-D-manno-octulosonate and dTDP-α-D-fucopyranose, for use in biosynthesis of polysaccharides, glycoproteins and phospholipids [PMID 9576794, 12369616, 16024685, 16669783]. In addition to de novo biosynthesis, salvage pathways reutilize exogenous free bases and nucleosides and some of the resulting pyrimidine nucleotides can enter the de novo biosynthesis pathways (see pyrimidine ribonucleosides salvage I, pyrimidine nucleobases salvage I and pyrimidine deoxyribonucleosides salvage). The de novo biosynthetic pathways consume relatively large amounts of high energy phosphate and reducing power, and thus organisms prefer to use salvage pathways when possible. However, the de novo biosynthetic pathways are necessary when exogenous precursors are limiting. In order to conserve resources, the de novo pathways are regulated both by allosteric enzymes and at the gene expression level. These essential, evolutionarily conserved biosynthetic and salvage pathways are found in both prokaryotes and eukaryotes. The pyrimidine nucleotide de novo biosynthetic pathway derives in part from the central metabolic precursors oxaloacetate and D-ribose 5-phosphate. L-aspartate, a precursor of pyrimidine ribonucleotides, is derived from oxaloacetate, which is generated in the TCA cycle. About This Pathway The de novo biosynthesis of UMP appears to be one of the most ancient biochemical pathways as it is evolutionary conserved in all species. The pathway converts hydrogencarbonate, L-glutamine, L-aspartate and 5-phospho-α-D-ribose 1-diphosphate (PRPP) to UMP (UMP), a pyrimidine nucleotide that can be subsequently converted to all other pyrimidine nucleotides. The enzyme UMP kinase catalyzes the phosphorylation of UMP to form UDP. The eukaryotic enzyme also catalyzes the phosphorylation of CMP to CDP, and was thus named UMP/CMP kinase [PMID 15604701]. The penultimate enzyme in this pathway, nucleoside diphosphate kinase (NDK), catalyzes a reaction in which the terminal phosphate of a nucleoside triphosphate is transferred to a nucleoside diphosphate - in this case, the transfer of a phosphate from the purine ATP to the pyrimidine UDP, forming UTP. The enzyme has a broad substrate specificity, and is involved in the biosynthesis of several nucleoside-triphosphates, including formation of CTP from CDP. Interconversion between thymidine and cytidine nucleotides is possible only at the level of nucleoside triphosphates, by the glutamine (or ammonia)-dependent enzyme CTP synthase.
